neoabietadiene-diol (cpd25392) in ModelSEED biochemistry

formula C20H32O2, charge 0, mass 304.0; SMILES CC(C)=C1C=C2CCC3[C@](C)(C(O)O)CCC[C@]3(C)[C@H]2CC1; InChIKey MZCCLBQMNVIBAW-RMGPQRKISA-N

MetaCyc CPD-8710

Formed in:
- NADPH + O2 + H+ + neoabietadienol => H2O + NADP + neoabietadiene-diol (rxn24977, EC 1.14.13.-)
Consumed in:
- neoabietadiene-diol <=> H2O + neoabietadienal (rxn24978)
- NADP + neoabietadiene-diol <=> NADPH + 7 H+ + Crocetin dialdehyde (rxn36216, EC 1.1.1.71)
- NAD + neoabietadiene-diol <=> NADH + 7 H+ + Crocetin dialdehyde (rxn36217, EC 1.1.1.71)